Pathway: L-proline degradation into L-glutamate
Organism: Staphylococcus epidermidis (strain ATCC 12228 / FDA PCI 1200)

Class: Amino-acid degradation

Sub-pathway: L-glutamate from L-proline
Step 2 of 2: 1-pyrroline-5-carboxylate dehydrogenase, gene rocA (SE_2116), UniProt Q8CN04, EC 1.2.1.88
  L-glutamate 5-semialdehyde + NAD(+) + H2O = L-glutamate + NADH + 2 H(+) [RHEA:30235]
  Function: Oxidizes L-glutamate 5-semialdehyde (the open-chain tautomer of 1-pyrroline-5-carboxylate/P5C) to L-glutamate in the second step of proline degradation.
  Evidence for the pathway: by sequence model
